MNXR201459: reaction in the MetaNetX namespace

Reaction: glyoxal + CO2 + a 2'-deoxyguanosine in single-stranded DNA + succinate = 2-oxoglutarate + a 1,N(2)-etheno-2'-deoxyguanosine in single-stranded DNA + O2 + H2O
Not balanced or not checked.
Compounds:
- glyoxal (MNXM11726; chebi:34779), C2H2O2, charge 0, SMILES O=CC=O
- CO2 (MNXM13; chebi:16526), CO2, charge 0, SMILES O=C=O
- a 2'-deoxyguanosine in single-stranded DNA (MNXM1563328; rheaG:17913)
- succinate (MNXM25; chebi:30031), C4H4O4, charge -2, SMILES O=C([O-])CCC(=O)[O-]
- 2-oxoglutarate (MNXM1368744; chebi:16810), C5H4O5, charge -2, SMILES O=C([O-])CCC(=O)C(=O)[O-]
- a 1,N(2)-etheno-2'-deoxyguanosine in single-stranded DNA (MNXM1563326; rheaG:17911)
- O2 (MNXM735438; chebi:15379), O2, charge 0, SMILES O=O
- H2O (WATER; mnx:WATER), H2O, charge 0, SMILES [H]O[H]

The same reaction in each source database:
- Rhea 70483: a 1,N(2)-etheno-2'-deoxyguanosine in single-stranded DNA + 2-oxoglutarate + O2 + H2O = a 2'-deoxyguanosine in single-stranded DNA + glyoxal + succinate + CO2
